Text mining of the figure suggests these Homo sapiens genes: LRRK2, PC, TG, SMPD1, SREBF1, INSIG1

Caption: LDs dysregulation in PD. (Left panel) Schematic representation of the neuroprotective pathway, linoleic acid stimulates LD biogenesis and enhances autophagic flux and lipophagy, promoting antioxidant effects and reducing oxidative stress. (Right panel) Schematic representation of the pathological pathway involving gene dysregulation (LRRK2, PARK2, SMPD1, GBA, and SREBF1/INSIG1), resulting in abnormal LD accumulation, by impairing lipolysis, altering lipid metabolism, etc. (Bottom panel) Pathological pathway enhances α-Syn aggregation on the LD surface, leading to neuronal degeneration, linking LD abnormalities to the mechanisms of PD pathogenesis
Paper: Interplay between lipid droplets and alpha-synuclein: implication in Parkinson’s disease pathogenesis. Walid Idi, et al. Front Mol Neurosci. 2025 Dec 01;18(NA). PMC12703102, F7
Pathway figure: LDs dysregulation in PD
